Reaction: 32300 dTMP (MNXM257) + 17700 dCMP (MNXM266) + 337200 ATP (MNXM3) + 32300 dAMP (MNXM432) + 17700 dGMP (MNXM736654) = 337200 ADP (MNXM40333) + 100000 DNA (MNXM634) + 337200 phosphate (MNXM9)
Not balanced or not checked.
Compounds:
- dTMP (MNXM257; chebi:63528), C10H13N2O8P, charge -2, SMILES CC1=CN([C@H]2C[C@H](O)[C@@H](COP(=O)([O-])[O-])O2)C(=O)NC1=O
- dCMP (MNXM266; chebi:57566), C9H12N3O7P, charge -2, SMILES NC1=NC(=O)N([C@H]2C[C@H](O)[C@@H](COP(=O)([O-])[O-])O2)C=C1
- ATP (MNXM3; chebi:30616), C10H12N5O13P3, charge -4, SMILES NC1=NC=NC2=C1N=CN2[C@@H]1O[C@H](COP(=O)([O-])OP(=O)([O-])OP(=O)([O-])[O-])[C@@H](O)[C@H]1O
- dAMP (MNXM432; chebi:58245), C10H12N5O6P, charge -2, SMILES NC1=NC=NC2=C1N=CN2[C@H]1C[C@H](O)[C@@H](COP(=O)([O-])[O-])O1
- dGMP (MNXM736654; chebi:57673), C10H12N5O7P, charge -2, SMILES NC1=NC2=C(N=CN2[C@H]2C[C@H](O)[C@@H](COP(=O)([O-])[O-])O2)C(=O)N1
- ADP (MNXM40333; chebi:456216), C10H12N5O10P2, charge -3, SMILES NC1=NC=NC2=C1N=CN2[C@@H]1O[C@H](COP(=O)([O-])OP(=O)([O-])[O-])[C@@H](O)[C@H]1O
- DNA (MNXM634; keggC:C00039), C15H25O13P2*3, charge 0, SMILES [*][C@H]1C[C@H](OP(=O)(O)OC[C@H]2O[C@@H]([*])C[C@@H]2OP(=O)(O)OC[C@H]2O[C@@H]([*])C[C@@H]2O)[C@@H](CO)O1
- phosphate (MNXM9; chebi:43474), HO4P, charge -2, SMILES [H]OP(=O)([O-])[O-]

The same reaction in each source database:
- ModelSEED: 337.2 ATP + 17.7 dCMP + 32.3 dAMP + 17.7 dGMP + 32.3 dTMP = 337.2 ADP + 337.2 Phosphate + 100 DNA

Names: DNA biosynthesis; rll_486

Source identifiers: ModelSEED rxn11296
MetaNetX MNXR144749
